Causal activity model. Organism: Mus musculus.

1. activity of Naglu [PMID 19416848]
   is causally upstream of or within gene expression [PMID 19416848]

2. activity of Naglu [PMID 19416848]
   is causally upstream of or within cytoplasm organization [PMID 19416848]

Gene products: Naglu

Model: Naglu mouse PMID:19416848